Thermodynamics of the reactions of fructose-biphosphatase (EC 3.1.3.11), NIST TECRDB

D-fructose 1,6-bisphosphate(aq) + H2O(l) = D-fructose 6-phosphate(aq) + orthophosphate(aq)
  Lawson J.W.R.; Guynn R.W.; Cornell N.; Veech R.L.; in "Gluconeogenesis: Its Regulation in Mammalian Species"; R.W. Hanson and M.A. Mehlman eds.; John Wiley and Sons New York (1976) pp. 481-512. Method: enzymatic assay; spectrophotometry. Buffer: phosphate (0.104 mol dm-3).
  - K' 174, T 310.15 K, pH 6.99, pMg 3.05, I 0.25 M, rating A
D-fructose 1,6-bisphosphate(aq) + H2O(l) = D-fructose 6-phosphate(aq) + orthophosphate(aq)
  Lawson J.W.R.; Veech R.L.; J. Biol. Chem.; 254 6528 (1979). Method: enzymatic assay; spectrophotometry.
  - K' 227, T 310.15 K, pH 6.99, I 0.25 M, rating A
  - K' 174, T 310.15 K, pH 6.99, pMg 2.22, I 0.25 M, rating A
D-fructose 1,6-bisphosphate(aq) + H2O(l) = D-fructose 6-phosphate(aq) + orthophosphate(aq)
  Liu F.; Fromm H.J.; J. Biol. Chem.; 266 11774 (1991). Method: NMR. Buffer: Tris (0.05 mol dm-3) + HCl.
  - K' 47, T 288.15 K, pH 7.5, rating C